3-deoxy-D-manno-octulosonate biosynthesis in Rickettsia rickettsii (strain Iowa)

Class: Carbohydrate biosynthesis

Sub-pathway: 3-deoxy-D-manno-octulosonate from D-ribulose 5-phosphate
Step 2 of 3: 2-dehydro-3-deoxyphosphooctonate aldolase, gene kdsA (RrIowa_0115), UniProt B0BW09, EC 2.5.1.55
  D-arabinose 5-phosphate + phosphoenolpyruvate + H2O = 3-deoxy-alpha-D-manno-2-octulosonate-8-phosphate + phosphate [RHEA:14053]
  Location: Cytoplasm
  Evidence for the pathway: by sequence model
